Pathway figure: Signalling pathway mediating cardioprotection against myocardial ischemia/reperfusion injury by ethanol consumption
Paper: Phospholipase C activation is required for cardioprotection by ethanol consumption. Masami Miyamae, et al. Exp Clin Cardiol. 2003 Winter;8(4):184-188. PMC2719158, F4
Candidate Homo sapiens genes, from OCR of the figure and alias matching: PLCG2, PLCB4, PRKCI, PRKCG, PRKCH, PRKCQ, PRKCD, PLCD1, PLCB1, PRKCE, PRKCZ, PLCB3, PLCZ1, PRKD3, PRKCA, PRKCB, PLCD3, PLCG1, PLCD4, PLCB2, PLCE1

Caption: Schematic model of the signalling pathway mediating cardioprotection against myocardial ischemia/reperfusion injury by ethanol consumption. Regular ethanol exposure increases extracellular adenosine through the inhibition of adenosine reuptake. This initiates intracellular signalling pathways that ultimately protect against ischemia/reperfusion injury (see Discussion for more detail). Inhibition of A1 with the adenosine A1 receptor antagonist 8-cyclopentyl-1,3-dipropylxanthine (DPCPX), phospholipase C (PLC) with U-73122 and protein kinase C (PKC) with chelerythrine prevents ethanol-dependent cardioprotection. (−) Inhibition; (+) Activation; DAG Diacylglycerol; Gi Inhibitory G protein; IP3 Inositol 1,4,5-triphosphate; Pi Inorganic phosphate; PIP2 Phosphatidylinositol 4,5-bisphosphate
